Pathway: 2-deoxy-D-ribose 1-phosphate degradation
Organism: Legionella pneumophila (strain Lens)

Class: Carbohydrate degradation

Sub-pathway: D-glyceraldehyde 3-phosphate and acetaldehyde from 2-deoxy-alpha-D-ribose 1-phosphate
Step 1 of 2: Phosphopentomutase, gene deoB (lpl0676), UniProt Q5WYR0, EC 5.4.2.7
  2-deoxy-alpha-D-ribose 1-phosphate = 2-deoxy-D-ribose 5-phosphate [RHEA:27658]
  alpha-D-ribose 1-phosphate = D-ribose 5-phosphate [RHEA:18793]
  Cofactors: Mn(2+)
  Location: Cytoplasm
  Evidence for the pathway: by sequence model
